N-((1R,2S)-2-hydroxy-1-hydroxymethyl-2-(2-tridecyl-1-cyclopropenyl)ethyl)octanamide
Homo sapiens, Comparative Toxicogenomics Database, MeSH C497935

N-((1R,2S)-2-hydroxy-1-hydroxymethyl-2-(2-tridecyl-1-cyclopropenyl)ethyl)octanamide results in increased expression of protein:
- ATF4, TRIB3 (PMID 32397857)
- CTSB (PMID 27635674)

N-((1R,2S)-2-hydroxy-1-hydroxymethyl-2-(2-tridecyl-1-cyclopropenyl)ethyl)octanamide results in decreased activity of protein:
- DEGS1 (PMID 27635674)

N-((1R,2S)-2-hydroxy-1-hydroxymethyl-2-(2-tridecyl-1-cyclopropenyl)ethyl)octanamide results in increased lipidation of protein:
- MAP1LC3B (PMID 27635674)

Interactions in context:
- ATF4 protein affects the reaction [N-((1R,2S)-2-hydroxy-1-hydroxymethyl-2-(2-tridecyl-1-cyclopropenyl)ethyl)octanamide results in increased expression of TRIB3 protein] (PMID 32397857)
- Dronabinol promotes the reaction [N-((1R,2S)-2-hydroxy-1-hydroxymethyl-2-(2-tridecyl-1-cyclopropenyl)ethyl)octanamide results in increased expression of CTSB protein] (PMID 27635674)
- N-((1R,2S)-2-hydroxy-1-hydroxymethyl-2-(2-tridecyl-1-cyclopropenyl)ethyl)octanamide promotes the reaction [Dronabinol results in increased expression of CTSB protein] (PMID 27635674)
- [N-((1R,2S)-2-hydroxy-1-hydroxymethyl-2-(2-tridecyl-1-cyclopropenyl)ethyl)octanamide results in decreased activity of DEGS1 protein] which results in decreased chemical synthesis of Ceramides (PMID 27635674)
- [N-((1R,2S)-2-hydroxy-1-hydroxymethyl-2-(2-tridecyl-1-cyclopropenyl)ethyl)octanamide results in decreased activity of DEGS1 protein] which results in decreased reduction of dihydroceramide (PMID 27635674)
- [aloxistatin co-treated with pepstatin] promotes the reaction [N-((1R,2S)-2-hydroxy-1-hydroxymethyl-2-(2-tridecyl-1-cyclopropenyl)ethyl)octanamide results in increased expression of and results in increased lipidation of MAP1LC3B protein] (PMID 32397857)
- bafilomycin A promotes the reaction [N-((1R,2S)-2-hydroxy-1-hydroxymethyl-2-(2-tridecyl-1-cyclopropenyl)ethyl)octanamide results in increased expression of and results in increased lipidation of MAP1LC3B protein] (PMID 32397857)
- Everolimus promotes the reaction [N-((1R,2S)-2-hydroxy-1-hydroxymethyl-2-(2-tridecyl-1-cyclopropenyl)ethyl)octanamide results in increased expression of and results in increased lipidation of MAP1LC3B protein] (PMID 32397857)
- N-((1R,2S)-2-hydroxy-1-hydroxymethyl-2-(2-tridecyl-1-cyclopropenyl)ethyl)octanamide results in increased expression of and results in increased lipidation of MAP1LC3B protein (PMID 32397857)

Effects on cell and tissue processes:
- Everolimus promotes the reaction [N-((1R,2S)-2-hydroxy-1-hydroxymethyl-2-(2-tridecyl-1-cyclopropenyl)ethyl)octanamide results in decreased cellular metabolic process], in Pancreas, Cell Line, Tumor (PMID 32397857)
- Everolimus promotes the reaction [N-((1R,2S)-2-hydroxy-1-hydroxymethyl-2-(2-tridecyl-1-cyclopropenyl)ethyl)octanamide results in decreased cellular metabolic process], in A549 Cells (PMID 32397857)
- N-((1R,2S)-2-hydroxy-1-hydroxymethyl-2-(2-tridecyl-1-cyclopropenyl)ethyl)octanamide results in decreased cellular metabolic process, in Pancreas, Cell Line, Tumor (PMID 32397857)
- N-((1R,2S)-2-hydroxy-1-hydroxymethyl-2-(2-tridecyl-1-cyclopropenyl)ethyl)octanamide results in decreased cellular metabolic process, in A549 Cells (PMID 32397857)
- N-((1R,2S)-2-hydroxy-1-hydroxymethyl-2-(2-tridecyl-1-cyclopropenyl)ethyl)octanamide affects ceramide metabolic process, in Pancreas, Cell Line, Tumor (PMID 32397857)
- [N-((1R,2S)-2-hydroxy-1-hydroxymethyl-2-(2-tridecyl-1-cyclopropenyl)ethyl)octanamide affects ceramide metabolic process] which results in increased abundance of dihydroceramide analog, in Pancreas, Cell Line, Tumor (PMID 32397857)
- Dronabinol promotes the reaction [N-((1R,2S)-2-hydroxy-1-hydroxymethyl-2-(2-tridecyl-1-cyclopropenyl)ethyl)octanamide results in increased positive regulation of apoptotic process], in Astrocytes, Cell Line, Tumor, Heterografts (PMID 27635674)
- N-((1R,2S)-2-hydroxy-1-hydroxymethyl-2-(2-tridecyl-1-cyclopropenyl)ethyl)octanamide promotes the reaction [Dronabinol results in increased positive regulation of apoptotic process], in Astrocytes, Cell Line, Tumor, Heterografts (PMID 27635674)
- N-((1R,2S)-2-hydroxy-1-hydroxymethyl-2-(2-tridecyl-1-cyclopropenyl)ethyl)octanamide results in increased positive regulation of apoptotic process, in Astrocytes, Cell Line, Tumor, Heterografts (PMID 27635674)
- [Dronabinol results in increased positive regulation of response to drug] which results in increased susceptibility to N-((1R,2S)-2-hydroxy-1-hydroxymethyl-2-(2-tridecyl-1-cyclopropenyl)ethyl)octanamide, in Astrocytes, Cell Line, Tumor, Heterografts (PMID 27635674)
- N-((1R,2S)-2-hydroxy-1-hydroxymethyl-2-(2-tridecyl-1-cyclopropenyl)ethyl)octanamide results in increased positive regulation of response to drug, in Astrocytes, Cell Line, Tumor, Heterografts (PMID 27635674)
- [N-((1R,2S)-2-hydroxy-1-hydroxymethyl-2-(2-tridecyl-1-cyclopropenyl)ethyl)octanamide results in increased positive regulation of response to drug] which results in increased susceptibility to Dronabinol, in Astrocytes, Cell Line, Tumor, Heterografts (PMID 27635674)
